A human signalling or metabolic network element (an asterisk marks a variant)

## Definition
IGF2* -> IGF1R -> PI3K -> PIP3 -> AKT -> MTOR -> S6K

## Steps
1) IGF2* activates IGF1R.
2) IGF1R activates PI3K (PIK3CA, PIK3CB, PIK3CD).
3) PI3K leads to PIP3 (Phosphatidylinositol-3, 4, 5-trisphosphate).
4) PIP3 activates AKT (AKT1, AKT2, AKT3).
5) AKT activates MTOR.
6) MTOR activates S6K (RPS6KB1, RPS6KB2).

## Variants
* 3481v1 (IGF2*)  IGF2 overexpression

## Metabolites
* Phosphatidylinositol-3,4,5-trisphosphate (C05981)

## Genes
* IGF2; insulin like growth factor 2 (GeneID 3481)
* IGF1R; insulin like growth factor 1 receptor (GeneID 3480)
* PIK3CA; phosphatidylinositol-4,5-bisphosphate 3-kinase catalytic subunit alpha (GeneID 5290)
* PIK3CB; phosphatidylinositol-4,5-bisphosphate 3-kinase catalytic subunit beta (GeneID 5291)
* PIK3CD; phosphatidylinositol-4,5-bisphosphate 3-kinase catalytic subunit delta (GeneID 5293)
* AKT1; AKT serine/threonine kinase 1 (GeneID 207)
* AKT2; AKT serine/threonine kinase 2 (GeneID 208)
* AKT3; AKT serine/threonine kinase 3 (GeneID 10000)
* MTOR; mechanistic target of rapamycin (GeneID 2475)
* RPS6KB1; ribosomal protein S6 kinase B1 (GeneID 6198)
* RPS6KB2; ribosomal protein S6 kinase B2 (GeneID 6199)

This network is IGF2-overexpression to PI3K signaling pathway.
KEGG network element N00236, Homo sapiens
Type: Variant

## Network maps
* Hepatocellular carcinoma (nt06263)
* PI3K signaling (cancer) (nt06214)

## Pathways
* Hepatocellular carcinoma (hsa05225)

## Diseases
* Hepatocellular carcinoma (H00048)

## References
* Whittaker S et al. The role of signaling pathways in the development and treatment of hepatocellular carcinoma. Oncogene 29:4989-5005 (2010) doi:10.1038/onc.2010.236
* Villanueva A et al. Genomics and signaling pathways in hepatocellular carcinoma. Semin Liver Dis 27:55-76 (2007) doi:10.1055/s-2006-960171
* Kudo M. Signaling pathway and molecular-targeted therapy for hepatocellular carcinoma. Dig Dis 29:289-302 (2011) doi:10.1159/000327562
* Minguez B et al. Pathogenesis of hepatocellular carcinoma and molecular therapies. Curr Opin Gastroenterol 25:186-94 (2009) doi:10.1097/MOG.0b013e32832962a1
